# Collagenase ColG (gene COLG, UniProt Q9X721, HMDBP14151); also called Class I collagenase, Gelatinase ColG, Microbial collagenase

Organism: Hathewaya histolytica
EC: 3.4.24.3
Specific function: Clostridial collagenases are among the most efficient degraders of eukaryotic collagen known; saprophytes use collagen as a carbon source while pathogens additionally digest collagen to aid in host colonization. Has both tripeptidylcarboxypeptidase on Gly-X-Y and endopeptidase activities; the endopeptidase cuts within the triple helix region of collagen while tripeptidylcarboxypeptidase successively digests the exposed ends, thus clostridial collagenases can digest large sections of collagen (PubMed:3002446). Active on soluble type I collagen, insoluble collagen, azocoll, soluble PZ-peptide (all collagenase substrates) and gelatin (PubMed:9922257). The full-length protein has collagenase activity, while the in vivo derived C-terminally truncated shorter versions only act on gelatin (PubMed:9922257). In vitro digestion of soluble calf skin collagen fibrils requires both ColG and ColH; ColG forms missing the second collagen-binding domain are also synergistic with ColH, although their overall efficiency is decreased (PubMed:18374061, PubMed:22099748). The activator domain (residues 119-388) and catalytic subdomain (389-670) open and close around substrate using a Gly-rich hinge (387-397), allowing digestion when the protein is closed (PubMed:21947205, PubMed:23703618). Binding of collagen requires Ca(2+) and is inhibited by EGTA; the collagen-binding domain (CBD, S3a plus S3b) specifically recognizes the triple-helical conformation made by 3 collagen protein chains in the triple-helical region (PubMed:11121400). Isolated CBD (S3a plus S3b) binds collagen fibrils and sheets of many tissues (PubMed:11913772).
Domains: ColG_sub (PF18496), Peptidase_M9 (PF01752), Peptidase_M9_N (PF08453)

## Associated metabolites
PZ-Peptide

## Gene Ontology
Biological process: pathogenesis; collagen metabolic process
Cellular component: extracellular region
Molecular function: zinc ion binding; calcium ion binding; endopeptidase activity; collagen binding; metalloendopeptidase activity; serine-type endopeptidase activity; tripeptidase activity

## References
PMID 9922257, PMID 6087888, PMID 3002446, PMID 9699958, PMID 10913202, PMID 11913772, PMID 11121400, PMID 18374061, PMID 18937627, PMID 19918145, PMID 19726771, PMID 22099748, PMID 22898990, PMID 24125730, PMID 28820255, PMID 12682007, PMID 21871007, PMID 21947205, PMID 23144249, PMID 25760606